# PdxW - Bacillales

Organism: Bacillales
Source: RegPrecise 3
Regulator type: Transcription factor
Genomes: Bacillus halodurans C-125 (1 genes); Paenibacillus sp. JDR-2 (1 genes)
Most common sites: CTGACC-(18)-TTGTCC-(10)-GGTCAA, CTGTAC-(18)-CTGTAC-(10)-GGACAG

Regulated gene orthologs, most conserved first:
- pdxO (Pyridoxamine 5'-phosphate oxidase-related, FMN-binding): 2 of 2 genomes (BH0577, Pjdr2_1506)

Biological process: Pyridoxine/pyridoxal homeostasis
Effector: Pyridoxal-5-phosphate
Regulator family: GntR/MocR
